MNXR174889: ATP phosphohydrolase (disaccharide-importing)

Reaction: beta-D-apiofuranosyl-(1->6)-D-glucose [side 1] + H(+) [side 1] + ADP [side 1] + phosphate [side 1] = beta-D-apiofuranosyl-(1->6)-D-glucose [side 2] + ATP [side 1] + H2O [side 1]
Mass and charge balanced. Transport between compartments.
Compounds:
- beta-D-apiofuranosyl-(1->6)-D-glucose (MNXM1106905; metacycM:CPD-9004), C11H20O10, charge 0, SMILES OC[C@@]1(O)CO[C@@H](OC[C@H]2O[C@@H](O)[C@H](O)[C@@H](O)[C@@H]2O)[C@@H]1O
- H(+) (MNXM1; mnx:PROTON), H, charge 1, SMILES [H+]
- ADP (MNXM40333; chebi:456216), C10H12N5O10P2, charge -3, SMILES NC1=NC=NC2=C1N=CN2[C@@H]1O[C@H](COP(=O)([O-])OP(=O)([O-])[O-])[C@@H](O)[C@H]1O
- phosphate (MNXM9; chebi:43474), HO4P, charge -2, SMILES [H]OP(=O)([O-])[O-]
- ATP (MNXM3; chebi:30616), C10H12N5O13P3, charge -4, SMILES NC1=NC=NC2=C1N=CN2[C@@H]1O[C@H](COP(=O)([O-])OP(=O)([O-])OP(=O)([O-])[O-])[C@@H](O)[C@H]1O
- H2O (WATER; mnx:WATER), H2O, charge 0, SMILES [H]O[H]
EC numbers: 3.6.3.18 (Transferred entry: 7.5.2.2)

The same reaction in each source database:
- ModelSEED rxn18570 (ATP phosphohydrolase (disaccharide-importing); 3.6.3.18-RXN.ce.metaexp.CPD-9004_CPD-9004; oligosaccharide-transporting ATPase): H2O [inside] + ATP [inside] + beta-D-apiofuranosyl-(1->6)-D-glucose [outside] = ADP [inside] + Phosphate [inside] + H+ [inside] + beta-D-apiofuranosyl-(1->6)-D-glucose [inside]
